Pentose and glucuronate interconversions in Streptomyces albus J1074
Subsystem of Salb-GEM, a genome-scale metabolic model of Streptomyces albus J1074. It holds 5 reactions and 4 genes.
The model file names no subsystems; reactions are grouped by the subsystem or pathway that their identifiers have in BiGG, VMH, KEGG or MetaCyc, so a group may be only a fragment of its pathway.

- D-Arabinitol + NAD+ ⇌ H+ + NADH + D-Xylulose in the cytoplasm. D-arabinitol 4-dehydrogenase (NAD) (EC 1.1.1.11), encoded by XNR_2050. Included by getModelFromHomology
- ATP + L-Ribulose ⇌ ADP + L-Ribulose 5-phosphate in the cytoplasm. ATP:L-ribulose 5-phosphotransferase (EC 2.7.1.16), encoded by XNR_3313. Additional reactions based on new genes from KEGG
- L-Ribulose 5-phosphate ⇌ D-Xylulose 5-phosphate in the cytoplasm. L-ribulose-5-phosphate 4-epimerase (EC 5.1.3.4), encoded by XNR_3311. Additional reactions based on new genes from KEGG
- NAD+ + Ribitol ⇌ H+ + NADH + D-Ribulose in the cytoplasm. Ribitol:NAD+ 2-oxidoreductase (EC 1.1.1.56), encoded by XNR_3950. Additional reactions based on new genes from KEGG
- ATP + D-Ribulose ⇌ ADP + D-Ribulose 5-phosphate in the cytoplasm. ATP:D-ribulose 5-phosphotransferase (EC 2.7.1.16, 2.7.1.47), encoded by XNR_3313. Additional reactions based on new genes from KEGG